Equation: (2E,6E)-farnesyl diphosphate = (+)-cubenene + diphosphate
Participants:
- (2E,6E)-farnesyl diphosphate [2-trans,6-trans-farnesyl diphosphate(3−)]: CHEBI:175763; formula C15H25O7P2, charge -3; SMILES CC(C)=CCC/C(C)=C/CC/C(C)=C/COP(=O)([O-])OP(=O)([O-])[O-]
- (+)-cubenene: CHEBI:61685; formula C15H24, charge 0; SMILES CC1=C[C@H]2C(=CC1)[C@@H](C)CC[C@@H]2C(C)C
- diphosphate [diphosphate(3−)]: CHEBI:33019; formula HO7P2, charge -3; SMILES O=P([O-])([O-])OP(=O)([O-])O
Reaction SMILES (left to right): CC(C)=CCC/C(C)=C/CC/C(C)=C/COP(=O)([O-])OP(=O)([O-])[O-]>>[H][C@]12/C=C(/C)C/C=C\1[C@@H](C)CC[C@@H]2C(C)C.O=P([O-])([O-])OP(=O)([O-])O
Status: approved, chemically balanced.

Enzyme classification: EC 4.2.3.63, (+)-cubenene synthase
Cross-references: MetaCyc RXN-11905; KEGG R09615
Comment: Published in: Nabeta, K., Kigure, K., Fujita, M., Nagoya, T., Ishikawa, T., Okuyama, H. and Takasawa, T. Bioynthesis of (+)-cubenene and (+)-epicubenol by cell-free extracts of cultured cells of Heteroscyphus planus and cyclization of [2H]farnesyl diphosphates. J. Chem. Soc., Perkin Trans. 1, (1995) 1935-1939. Nabeta, K., Fujita, M., Komuro, K., Katayama, K., and Takasawa, T. In vitro biosynthesis of cadinanes by cell-free extracts of cultured cells of Heteroscyphus planus. J. Chem. Soc., Perkin Trans. 1 (1997) 2065–2070.
Rhea entry RHEA:29475.
